BAF complex 5

Organism: Homo sapiens

Subunits
Actin-like protein 6A (ACTL6A, UniProt O96019). Involved in transcriptional activation and repression of select genes by chromatin remodeling (alteration of DNA-nucleosome topology). Required for maximal ATPase activity of SMARCA4/BRG1/BAF190A and for association of the SMARCA4/BRG1/BAF190A containing remodeling complex BAF with chromatin/nuclear matrix. Belongs to the neural progenitors-specific chromatin remodeling complex (npBAF complex) and is required for the proliferation of neural progenitors. During neural development a switch from a stem/progenitor to a post-mitotic chromatin remodeling mechanism occurs as neurons exit the cell cycle and become committed to their adult state. The transition from proliferating neural stem/progenitor cells to post-mitotic neurons requires a switch in subunit composition of the npBAF and nBAF complexes. As neural progenitors exit mitosis and differentiate into neurons, npBAF complexes which contain ACTL6A/BAF53A and PHF10/BAF45A, are exchanged for homologous alternative ACTL6B/BAF53B and DPF1/BAF45B or DPF3/BAF45C subunits in neuron-specific complexes (nBAF). The npBAF complex is essential for the self-renewal/proliferative capacity of the multipotent neural stem cells. The nBAF complex along with CREST plays a role regulating the activity of genes essential for dendrite growth (By similarity). Component of the NuA4 histone acetyltransferase (HAT) complex which is involved in transcriptional activation of select genes principally by acetylation of nucleosomal histones H4 and H2A. This modification may both alter nucleosome - DNA interactions and promote interaction of the modified histones with other proteins which positively regulate transcription. This complex may be required for the activation of transcriptional programs associated with oncogene and proto-oncogene mediated growth induction, tumor suppressor mediated growth arrest and replicative senescence, apoptosis, and DNA repair. NuA4 may also play a direct role in DNA repair when recruited to sites of DNA damage. Putative core component of the chromatin remodeling INO80 complex which is involved in transcriptional regulation, DNA replication and probably DNA repair.
AT-rich interactive domain-containing protein 1A (ARID1A, UniProt O14497). Involved in transcriptional activation and repression of select genes by chromatin remodeling (alteration of DNA-nucleosome topology). Binds DNA non-specifically. Belongs to the neural progenitors-specific chromatin remodeling complex (npBAF complex) and the neuron-specific chromatin remodeling complex (nBAF complex). During neural development a switch from a stem/progenitor to a post-mitotic chromatin remodeling mechanism occurs as neurons exit the cell cycle and become committed to their adult state. The transition from proliferating neural stem/progenitor cells to post-mitotic neurons requires a switch in subunit composition of the npBAF and nBAF complexes. As neural progenitors exit mitosis and differentiate into neurons, npBAF complexes which contain ACTL6A/BAF53A and PHF10/BAF45A, are exchanged for homologous alternative ACTL6B/BAF53B and DPF1/BAF45B or DPF3/BAF45C subunits in neuron-specific complexes (nBAF). The npBAF complex is essential for the self-renewal/proliferative capacity of the multipotent neural stem cells. The nBAF complex along with CREST plays a role regulating the activity of genes essential for dendrite growth (By similarity).
Probable global transcription activator SNF2L2 (SMARCA2, UniProt P51531), EC 3.6.4.-. Transcriptional coactivator cooperating with nuclear hormone receptors to potentiate transcriptional activation. Belongs to the neural progenitors-specific chromatin remodeling complex (npBAF complex) and the neuron-specific chromatin remodeling complex (nBAF complex). During neural development a switch from a stem/progenitor to a postmitotic chromatin remodeling mechanism occurs as neurons exit the cell cycle and become committed to their adult state. The transition from proliferating neural stem/progenitor cells to postmitotic neurons requires a switch in subunit composition of the npBAF and nBAF complexes. As neural progenitors exit mitosis and differentiate into neurons, npBAF complexes which contain ACTL6A/BAF53A and PHF10/BAF45A, are exchanged for homologous alternative ACTL6B/BAF53B and DPF1/BAF45B or DPF3/BAF45C subunits in neuron-specific complexes (nBAF). The npBAF complex is essential for the self-renewal/proliferative capacity of the multipotent neural stem cells. The nBAF complex along with CREST plays a role regulating the activity of genes essential for dendrite growth (By similarity).
Transcription activator BRG1 (SMARCA4, UniProt P51532), EC 3.6.4.-. Transcriptional coactivator cooperating with nuclear hormone receptors to potentiate transcriptional activation. Component of the CREST-BRG1 complex, a multiprotein complex that regulates promoter activation by orchestrating a calcium-dependent release of a repressor complex and a recruitment of an activator complex. In resting neurons, transcription of the c-FOS promoter is inhibited by BRG1-dependent recruitment of a phospho-RB1-HDAC repressor complex. Upon calcium influx, RB1 is dephosphorylated by calcineurin, which leads to release of the repressor complex. At the same time, there is increased recruitment of CREBBP to the promoter by a CREST-dependent mechanism, which leads to transcriptional activation. The CREST-BRG1 complex also binds to the NR2B promoter, and activity-dependent induction of NR2B expression involves a release of HDAC1 and recruitment of CREBBP. Belongs to the neural progenitors-specific chromatin remodeling complex (npBAF complex) and the neuron-specific chromatin remodeling complex (nBAF complex). During neural development a switch from a stem/progenitor to a post-mitotic chromatin remodeling mechanism occurs as neurons exit the cell cycle and become committed to their adult state. The transition from proliferating neural stem/progenitor cells to post-mitotic neurons requires a switch in subunit composition of the npBAF and nBAF complexes. As neural progenitors exit mitosis and differentiate into neurons, npBAF complexes which contain ACTL6A/BAF53A and PHF10/BAF45A, are exchanged for homologous alternative ACTL6B/BAF53B and DPF1/BAF45B or DPF3/BAF45C subunits in neuron-specific complexes (nBAF). The npBAF complex is essential for the self-renewal/proliferative capacity of the multipotent neural stem cells. The nBAF complex along with CREST plays a role regulating the activity of genes essential for dendrite growth. SMARCA4/BAF190A may promote neural stem cell self-renewal/proliferation by enhancing Notch-dependent proliferative signals, while concurrently making the neural stem cell insensitive to SHH-dependent differentiating cues (By similarity). Acts as a corepressor of ZEB1 to regulate E-cadherin transcription and is required for induction of epithelial-mesenchymal transition (EMT) by ZEB1.
SWI/SNF-related matrix-associated actin-dependent regulator of chromatin subfamily B member 1 (SMARCB1, UniProt Q12824). Core component of the BAF (hSWI/SNF) complex. This ATP-dependent chromatin-remodeling complex plays important roles in cell proliferation and differentiation, in cellular antiviral activities and inhibition of tumor formation. The BAF complex is able to create a stable, altered form of chromatin that constrains fewer negative supercoils than normal. This change in supercoiling would be due to the conversion of up to one-half of the nucleosomes on polynucleosomal arrays into asymmetric structures, termed altosomes, each composed of 2 histones octamers. Stimulates in vitro the remodeling activity of SMARCA4/BRG1/BAF190A. Involved in activation of CSF1 promoter. Belongs to the neural progenitors-specific chromatin remodeling complex (npBAF complex) and the neuron-specific chromatin remodeling complex (nBAF complex). During neural development a switch from a stem/progenitor to a post-mitotic chromatin remodeling mechanism occurs as neurons exit the cell cycle and become committed to their adult state. The transition from proliferating neural stem/progenitor cells to post-mitotic neurons requires a switch in subunit composition of the npBAF and nBAF complexes. As neural progenitors exit mitosis and differentiate into neurons, npBAF complexes which contain ACTL6A/BAF53A and PHF10/BAF45A, are exchanged for homologous alternative ACTL6B/BAF53B and DPF1/BAF45B or DPF3/BAF45C subunits in neuron-specific complexes (nBAF). The npBAF complex is essential for the self-renewal/proliferative capacity of the multipotent neural stem cells. The nBAF complex along with CREST plays a role regulating the activity of genes essential for dendrite growth (By similarity). Plays a key role in cell-cycle control and causes cell cycle arrest in G0/G1.
SWI/SNF complex subunit SMARCC1 (SMARCC1, UniProt Q92922). Involved in transcriptional activation and repression of select genes by chromatin remodeling (alteration of DNA-nucleosome topology). May stimulate the ATPase activity of the catalytic subunit of the complex. Belongs to the neural progenitors-specific chromatin remodeling complex (npBAF complex) and the neuron-specific chromatin remodeling complex (nBAF complex). During neural development a switch from a stem/progenitor to a post-mitotic chromatin remodeling mechanism occurs as neurons exit the cell cycle and become committed to their adult state. The transition from proliferating neural stem/progenitor cells to post-mitotic neurons requires a switch in subunit composition of the npBAF and nBAF complexes. As neural progenitors exit mitosis and differentiate into neurons, npBAF complexes which contain ACTL6A/BAF53A and PHF10/BAF45A, are exchanged for homologous alternative ACTL6B/BAF53B and DPF1/BAF45B or DPF3/BAF45C subunits in neuron-specific complexes (nBAF). The npBAF complex is essential for the self-renewal/proliferative capacity of the multipotent neural stem cells. The nBAF complex along with CREST plays a role regulating the activity of genes essential for dendrite growth (By similarity).
SWI/SNF complex subunit SMARCC2 (SMARCC2, UniProt Q8TAQ2). Involved in transcriptional activation and repression of select genes by chromatin remodeling (alteration of DNA-nucleosome topology). Can stimulate the ATPase activity of the catalytic subunit of these complexes. May be required for CoREST dependent repression of neuronal specific gene promoters in non-neuronal cells. Belongs to the neural progenitors-specific chromatin remodeling complex (npBAF complex) and the neuron-specific chromatin remodeling complex (nBAF complex). During neural development a switch from a stem/progenitor to a post-mitotic chromatin remodeling mechanism occurs as neurons exit the cell cycle and become committed to their adult state. The transition from proliferating neural stem/progenitor cells to post-mitotic neurons requires a switch in subunit composition of the npBAF and nBAF complexes. As neural progenitors exit mitosis and differentiate into neurons, npBAF complexes which contain ACTL6A/BAF53A and PHF10/BAF45A, are exchanged for homologous alternative ACTL6B/BAF53B and DPF1/BAF45B or DPF3/BAF45C subunits in neuron-specific complexes (nBAF). The npBAF complex is essential for the self-renewal/proliferative capacity of the multipotent neural stem cells. The nBAF complex along with CREST plays a role regulating the activity of genes essential for dendrite growth (By similarity).
SWI/SNF-related matrix-associated actin-dependent regulator of chromatin subfamily D member 1 (SMARCD1, UniProt Q96GM5). Involved in chromatin remodeling. Belongs to the neural progenitors-specific chromatin remodeling complex (npBAF complex) and the neuron-specific chromatin remodeling complex (nBAF complex). During neural development a switch from a stem/progenitor to a post-mitotic chromatin remodeling mechanism occurs as neurons exit the cell cycle and become committed to their adult state. The transition from proliferating neural stem/progenitor cells to post-mitotic neurons requires a switch in subunit composition of the npBAF and nBAF complexes. As neural progenitors exit mitosis and differentiate into neurons, npBAF complexes which contain ACTL6A/BAF53A and PHF10/BAF45A, are exchanged for homologous alternative ACTL6B/BAF53B and DPF1/BAF45B or DPF3/BAF45C subunits in neuron-specific complexes (nBAF). The npBAF complex is essential for the self-renewal/proliferative capacity of the multipotent neural stem cells. The nBAF complex along with CREST plays a role regulating the activity of genes essential for dendrite growth (By similarity). Has a strong influence on vitamin D-mediated transcriptional activity from an enhancer vitamin D receptor element (VDRE). May be a link between mammalian SWI-SNF-like chromatin remodeling complexes and the vitamin D receptor (VDR) heterodimer. Mediates critical interactions between nuclear receptors and the BRG1/SMARCA4 chromatin-remodeling complex for transactivation.
SWI/SNF-related matrix-associated actin-dependent regulator of chromatin subfamily E member 1 (SMARCE1, UniProt Q969G3). Involved in transcriptional activation and repression of select genes by chromatin remodeling (alteration of DNA-nucleosome topology). Belongs to the neural progenitors-specific chromatin remodeling complex (npBAF complex) and the neuron-specific chromatin remodeling complex (nBAF complex). During neural development a switch from a stem/progenitor to a post-mitotic chromatin remodeling mechanism occurs as neurons exit the cell cycle and become committed to their adult state. The transition from proliferating neural stem/progenitor cells to post-mitotic neurons requires a switch in subunit composition of the npBAF and nBAF complexes. As neural progenitors exit mitosis and differentiate into neurons, npBAF complexes which contain ACTL6A/BAF53A and PHF10/BAF45A, are exchanged for homologous alternative ACTL6B/BAF53B and DPF1/BAF45B or DPF3/BAF45C subunits in neuron-specific complexes (nBAF). The npBAF complex is essential for the self-renewal/proliferative capacity of the multipotent neural stem cells. The nBAF complex along with CREST plays a role regulating the activity of genes essential for dendrite growth (By similarity). Required for the coactivation of estrogen responsive promoters by Swi/Snf complexes and the SRC/p160 family of histone acetyltransferases (HATs). Also specifically interacts with the CoREST corepressor resulting in repression of neuronal specific gene promoters in non-neuronal cells.